Protein: pxd1
Species: Schizosaccharomyces pombe
Database: Gene Ontology annotations (PomBase)
Regulator gene: SPCC1322.02, protein Pdx1

Activated targets (1):
- rad16 (SPCC970.01), DNA repair endonuclease XPF: target of endodeoxyribonuclease activator activity, direct assay, PMID 25203555
